# TAM41, Tam41p (Saccharomyces cerevisiae S288c)

Lipid-related gene in the LIPID MAPS Proteome Database (LMP006817). Gene ID 852937. UniProt P53230.

Synonyms: MMP37
EC Number: 2.7.7.41
Biophysicochemical Properties: Kinetic parameters: KM=0.76 mM for CTP {ECO:0000269 PubMed:23623749}; KM=0.067 mM for nitrobenzoxadiazole-phosphatidate {ECO:0000269 PubMed:23623749}; Vmax=68 nmol/min/mg enzyme {ECO:0000269 PubMed:23623749}; pH dependence: Optimum pH is 7-9. {ECO:0000269 PubMed:23623749};
Catalytic Activity: CTP + phosphatidate = diphosphate + CDP- diacylglycerol. {ECO:0000269 PubMed:23623749}.
Cofactor: Name=Mg(2+); Xref=ChEBI:CHEBI:18420; Evidence={ECO:0000269 PubMed:23623749}; Name=Co(2+); Xref=ChEBI:CHEBI:48828; Evidence={ECO:0000269 PubMed:23623749}; Name=Cu(2+); Xref=ChEBI:CHEBI:29036; Evidence={ECO:0000269 PubMed:23623749}; Note=Magnesium. Also active with cobalt or copper. {ECO:0000269 PubMed:23623749};
Disruption Phenotype: Deficient in cardiolipin. Blocked in the import of presequence-containing proteins as well as of non- cleavable carrier proteins into mitochondria. {ECO:0000269 PubMed:19114592}.
Function: Catalyzes the formation of CDP-diacylglycerol (CDP-DAG) from phosphatidic acid (PA) in the mitochondrial inner membrane. Required for the biosynthesis of the dimeric phospholipid cardiolipin, which stabilizes supercomplexes of the mitochondrial respiratory chain in the mitochondrial inner membrane. {ECO:0000269 PubMed:16790493, ECO:0000269 PubMed:16943180, ECO:0000269 PubMed:19114592, ECO:0000269 PubMed:23623749}.
Pathway: Phospholipid metabolism; CDP-diacylglycerol biosynthesis; CDP-diacylglycerol from sn-glycerol 3-phosphate: step 3/3. {ECO:0000269 PubMed:19114592, ECO:0000269 PubMed:20485265}.
Similarity: Belongs to the TAM41 family. {ECO:0000305}.
Subcellular Location: Mitochondrion inner membrane {ECO:0000269 PubMed:14562095, ECO:0000269 PubMed:16790493, ECO:0000269 PubMed:16943180, ECO:0000269 PubMed:23623749}; Peripheral membrane protein {ECO:0000269 PubMed:14562095, ECO:0000269 PubMed:16790493, ECO:0000269 PubMed:16943180, ECO:0000269 PubMed:23623749}; Matrix side {ECO:0000269 PubMed:14562095, ECO:0000269 PubMed:16790493, ECO:0000269 PubMed:16943180, ECO:0000269 PubMed:23623749}.
GO function: phosphatidate cytidylyltransferase activity (IDA)
GO process: cardiolipin biosynthetic process (IMP); CDP-diacylglycerol biosynthetic process (IEA)
GO component: extrinsic component of mitochondrial inner membrane (IDA); mitochondrial matrix (IDA)
Domains: Mitochondrial matrix Mmp37